Rc3h1: innate immunity interactions
Curated in InnateDB. Organism: Mus musculus.

- Rc3h1 translationally down-regulates ICOS (translational regulation; ICOS RNA). electrophoretic mobility shift assay, PMID 20412057
- Rc3h1 translationally down-regulates ICOS (translational regulation; ICOS RNA). surface plasmon resonance, PMID 20412057